Reaction: Acetyl-CoA + Spermine <-> Coenzyme A + N1-Acetylspermine (SABIO-RK)

Cryptosporidium parvum: diamine N-acetyltransferase (EC 2.3.1.57), SSAT (Q5CPU3). Source: Cryptosporidium parvum spermidine/spermine N1-acetyltransferase exhibits different characteristics from the host enzyme (PMID 17289169).
  Acetyl-CoA + Spermine => Coenzyme A + N1-Acetylspermine; rate law Ordered Bi Bi; recombinant; pH 8, 37 °C; kcat/Km(Spermine) 8.2e+05 M^-1 s^-1, Vmax 2.194e-08 M s^-1, kcat/Km(Acetyl-CoA) 3.75e+05 M^-1 s^-1, concentration(Spermine) 1e-05 to 0.00025 M, concentration(Acetyl-CoA) 1.66e-05 to 0.0001365 M, Km(Acetyl-CoA) 2.4e-05 M, Km(Spermine) 1.1e-05 M, Kd(Spermine) 1.8e-05 M, kcat 9 s^-1
  Acetyl-CoA + Spermine => N1-Acetylspermine + Coenzyme A; inhibited by CGC-11157; rate law Mixed inhibition; recombinant; pH 8, 37 °C; concentration(CGC-11157) 0 to 0.0002 M, concentration(Spermine) 1e-05 to 0.0002 M, rate const. 0.0115 s^-1, Ki(CGC-11157) 2.2e-05 M
  Acetyl-CoA + Spermine => N1-Acetylspermine + Coenzyme A; inhibited by CGC-11158; rate law Inhibition; recombinant; pH 8, 37 °C; Ki(CGC-11158) 0.0001 M, concentration(CGC-11158) 0 to 0.0002 M, concentration(Spermine) 1e-05 to 0.0002 M, rate const. 0.0006667 s^-1
  Spermine + Acetyl-CoA => Coenzyme A + N1-Acetylspermine; inhibited by CGC-11160; rate law Competitive inhibition; recombinant; pH 8, 37 °C; concentration(CGC-11160) 0 to 0.0002 M, Ki(CGC-11160) 0.000101 M, concentration(Spermine) 1e-05 to 0.0002 M
  Spermine + Acetyl-CoA => Coenzyme A + N1-Acetylspermine; inhibited by CGC-11144; rate law Inhibition; recombinant; pH 8, 37 °C; concentration(CGC-11144) 0 to 0.0002 M, concentration(Spermine) 1e-05 to 0.0002 M, rate const. 0.001333 s^-1, Ki(CGC-11144) 6.2e-05 M
  Spermine + Acetyl-CoA => N1-Acetylspermine + Coenzyme A; inhibited by CGC-11047; rate law Inhibition; recombinant; pH 8, 37 °C; concentration(CGC-11047) 0 to 0.0002 M, rate const. 0.009167 s^-1, Ki(CGC-11047) 3e-05 M, concentration(Spermine) 1e-05 to 0.0002 M
  Spermine + Acetyl-CoA => Coenzyme A + N1-Acetylspermine; inhibited by CGC-11048; rate law Inhibition; recombinant; pH 8, 37 °C; Ki(CGC-11048) 0.00013 M, concentration(Spermine) 1e-05 to 0.0002 M, rate const. 0.001833 s^-1, concentration(CGC-11048) 0 to 0.0002 M
  Acetyl-CoA + Spermine => N1-Acetylspermine + Coenzyme A; inhibited by CGC-11256; rate law Inhibition; recombinant; pH 8, 37 °C; rate const. 0.0165 s^-1, Ki(CGC-11256) 2.1e-05 M, concentration(Spermine) 1e-05 to 0.0002 M, concentration(CGC-11256) 0 to 0.0002 M
  Acetyl-CoA + Spermine => Coenzyme A + N1-Acetylspermine; inhibited by N1,N11-Diethylnorspermine; rate law Competitive inhibition; recombinant; pH 8, 37 °C; concentration(Spermine) 1e-05 to 0.0002 M, Ki(N1,N11-Diethylnorspermine) 0.00014 M, concentration(N1,N11-Diethylnorspermine) 0 to 0.0002 M
Mammalia: diamine N-acetyltransferase (EC 2.3.1.57). Source: Mathematical modeling of polyamine metabolism in mammals (PMID 16709566).
  Spermine + Acetyl-CoA => Coenzyme A + N1-Acetylspermine; concentration(Spermidine) 1e-08 M, unknown 4.44, Vmax 1.129e-08 M s^-1, volume 1 l, concentration(Coenzyme A) 0.00016 M, Km(Coenzyme A) 4e-05 M, concentration(Acetyl-CoA) 3.95e-05 M, Km(Spermine) 3.5e-05 M, Km(Acetyl-CoA) 1.5e-06 M, Km(Spermidine) 0.00013 M, concentration(Spermine) 1e-08 M
Mus musculus: diamine N-acetyltransferase (EC 2.3.1.57), Sat1 (P48026). Source: Metabolic stability of alpha-methylated polyamine derivatives and their use as substitutes for the natural polyamines (PMID 15611107).
  Spermine + Acetyl-CoA => N1-Acetylspermine + Coenzyme A; tissue liver; recombinant; Km(Spermine) 3.3e-05 M, Vmax 7.167e-06 mol s^-1 g^-1, concentration(Spermine) 0.0001 to 0.001 M
  Spermine + Acetyl-CoA => Coenzyme A + N1-Acetylspermine; tissue liver; inhibited by Bis-alpha-methylspermidine; recombinant; Ki(Bis-alpha-methylspermidine) 3.4e-05 M, concentration(Spermine) 0.0001 to 0.001 M, concentration(Bis-alpha-methylspermidine) 0.0001 to 0.001 M